Organism: Polynucleobacter asymbioticus (strain DSM 18221 / CIP 109841 / QLW-P1DMWA-1) (Polynucleobacter necessarius subsp. asymbioticus)

Member: Thymidylate synthase, gene thyA (Pnuc_0381), UniProt A4SVT7, EC 2.1.1.45
  dUMP + (6R)-5,10-methylene-5,6,7,8-tetrahydrofolate = 7,8-dihydrofolate + dTMP [RHEA:12104]
  Location: Cytoplasm
  Evidence for the pathway: by sequence model

Pathway: dTTP biosynthesis (pyrimidine metabolism) in Polynucleobacter asymbioticus (strain DSM 18221 / CIP 109841 / QLW-P1DMWA-1) (Polynucleobacter necessarius subsp. asymbioticus).
